# D-galactose:NADP+ 1-oxidoreductase
KEGG reaction R01097

Equation:
D-Galactose + NADP+ <=> D-Galactono-1,4-lactone + NADPH + H+

Compounds:
- NADPH (C00005, C21H30N7O17P3)
- NADP+ (C00006, C21H29N7O17P3)
- H+ (C00080, H)
- D-Galactose (C00124, C6H12O6)
- D-Galactono-1,4-lactone (C03383, C6H10O6)

Substrate-product pairs:
- NADPH / NADP+ (RC00001)
- D-Galactose / D-Galactono-1,4-lactone (RC00161)

Pathways:
- Galactose metabolism (map00052)
- Metabolic pathways (map01100)

Enzymes:
- galactose 1-dehydrogenase (NADP+) (EC 1.1.1.120)
- L-arabinose 1-dehydrogenase [NAD(P)+] (EC 1.1.1.376)
- D-galactose 1-dehydrogenase (EC 1.1.1.48)

Orthologs:
- D-galactose 1-dehydrogenase (gal, K00035)
- galactose dehydrogenase (galD, K22215)

Comment:
- NAD+ (ec 1.1.1.48, see R01094)
- possibly two-step reaction (R01096+intramolecular rearrangement)
